Versiconol (cpd31151) in ModelSEED biochemistry

formula C18H16O8, charge 0, mass 360.0845; SMILES O=C1c2cc(O)cc(O)c2C(=O)c2c1cc(O)c([C@@H](CO)CCO)c2O; InChIKey ZLIRCPWCWHTYNP-SSDOTTSWSA-N

Synonyms: (S)-versiconol; 6-[(2S)-1,4-dihydroxybutan-2-yl]-4,5,7-trihydroxy-9,10-dioxo-9,10-dihydroanthracen-2-olate

KEGG C20508; ChEBI 77947

Formed in:
- H2O + Versiconol acetate <=> Acetate + Versiconol (rxn40207, EC 3.1.1.94)
Consumed in:
- NADP + Versiconol <=> NADPH + H+ + Versiconal (rxn40209)